Apoptotic signaling pathways regulated by naringenin in HepG2 cells
Naringenin Induces HepG2 Cell Apoptosis via ROS-Mediated JAK-2/STAT-3 Signaling Pathways. Ming Zhang, et al. Molecules. 2023 Jun;28(11). PMC10254813, F9

Apoptotic signaling pathways regulated by naringenin in HepG2 cells. The apoptotic signaling pathways were induced by naringenin via ROS-mediated JAK-2/STAT-3 and caspase-3 signaling pathways
